MNXR183649: cis,cis-delta5,23-3-oxo-C42:2-[acyl-carrier protein] synthase

Reaction: a cis,cis-delta3,21-C40:2-[acp] (MNXM11045) + Malonyl-acyl-carrierprotein- (MNXM731940) = a cis,cis-delta5,23-3-oxo-C42:2-[acp] (MNXM11050) + CO2 (MNXM13) + ACP (MNXM740696)
Not balanced or not checked.
Compounds:
- a cis,cis-delta3,21-C40:2-[acp] (MNXM11045; metacycM:cis-cis-D3-21-C40-2-ACPs), C54H99N3O9PS*2, charge -1, SMILES [*]N[C@@H](COP(=O)([O-])OCC(C)(C)[C@@H](O)C(=O)NCCC(=O)NCCSC(=O)C/C=C\CCCCCCCCCCCCCCCCCC/C=C\CCCCCCCCCCCCCCCC)C([*])=O
- Malonyl-acyl-carrierprotein- (MNXM731940; seedM:cpd11492)
- a cis,cis-delta5,23-3-oxo-C42:2-[acp] (MNXM11050; metacycM:cis-cis-D5-23-3-oxo-C42-2-ACPs), C56H101N3O10PS*2, charge -1, SMILES [*]N[C@@H](COP(=O)([O-])OCC(C)(C)[C@@H](O)C(=O)NCCC(=O)NCCSC(=O)CC(=O)C/C=C\CCCCCCCCCCCCCCCC/C=C\CCCCCCCCCCCCCCCCCC)C([*])=O
- CO2 (MNXM13; chebi:16526), CO2, charge 0, SMILES O=C=O
- ACP (MNXM740696; seedM:cpd11493)

The same reaction in each source database:
- ModelSEED rxn40758 (cis,cis-delta5,23-3-oxo-C42:2-[acyl-carrier protein] synthase): Malonyl-acyl-carrierprotein- + a cis,cis-delta3,21-C40:2-[acp] = CO2 + ACP + a cis,cis-delta5,23-3-oxo-C42:2-[acp]
